Receptor: Gabrq
Organism: Mus musculus
Protein name: Gamma-aminobutyric acid receptor subunit theta

Ligands in cell-cell communication lists:
Nptn (Neuroplastin): listed by NicheNet v1; predicted